7,8-dihydroneopterin triphosphate biosynthesis in Paraburkholderia xenovorans (strain LB400)

Class: Cofactor biosynthesis

Sub-pathway: 7,8-dihydroneopterin triphosphate from GTP
Step 1 of 1: GTP cyclohydrolase FolE2, gene folE2 (Bxeno_B0201), UniProt Q13RX0, EC 3.5.4.16
  GTP + H2O = 7,8-dihydroneopterin 3'-triphosphate + formate + H(+) [RHEA:17473]
  Evidence for the pathway: by sequence model
